Proposed mechanisms of SGLT2i in alleviating depression
The Potential Role of SGLT2 Inhibitors in the Treatment of Depression: Mechanisms and Clinical Prospects. Hanyao Cheng, et al. Drug Des Devel Ther. 2026;20(NA). PMC13006180, F2

Proposed mechanisms of SGLT2i in alleviating depression. The diagram illustrates the neuroprotective role of sodium-glucose transporter 2 inhibitors (SGLT2i). SGLT2i can influence various pathways to exert its protective effects on neurons. It can inhibit the activation of nuclear factor kappa-B (NF-κB), which is a transcription factor that, when activated, can lead to the production of inflammatory cytokines such as interleukin-1β (IL-1β), interleukin-18 (IL-18), and tumor necrosis factor-α (TNF-α), contributing to neuroinflammation. By blocking this pathway, SGLT2i may reduce inflammation. Additionally, SGLT2i can promote the production of ketone bodies, which serve as an alternative energy source for neurons, potentially improving energy metabolism. It also affects the endoplasmic reticulum (ER) stress pathway by modulating the AMP-activated protein kinase (AMPK) and Brain-Derived Neurotrophic Factor/Tropomyosin receptor kinase B (BDNF/TrkB) signaling, which can enhance synaptic plasticity and neurotrophic support. Furthermore, SGLT2i can mitigate oxidative stress by reducing the production of reactive oxygen species (ROS) and activating antioxidant enzymes like superoxide dismutase (SOD) and catalase (CAT), which can prevent apoptosis (programmed cell death) of neurons. Overall, these mechanisms converge to support the neuroprotective effects of SGLT2i

Possible Homo sapiens genes, matched automatically to the figure's text: CRH, CAT, NLRP3, TNF
